ferredoxin (oxidized) 2[4Fe-4S] (cpd15876) in ModelSEED biochemistry

formula Fe8S8X, charge 3, mass 705.0

BiGG fdox

Formed in:
- 3 H+ [inside] + 2 ferredoxin (reduced) 2[4Fe-4S] [inside] <=> H+ [outside] + H2 [inside] + 2 ferredoxin (oxidized) 2[4Fe-4S] [inside] (rxn10507)
- CO2 + H+ + 2 ferredoxin (reduced) 2[4Fe-4S] + methanofuran b <=> H2O + 2 ferredoxin (oxidized) 2[4Fe-4S] + formylmethanofuran b (rxn10521)
- 32 H2O + 32 ATP + N2 + 8 ferredoxin (reduced) 2[4Fe-4S] <=> 32 ADP + 32 Phosphate + 2 NH3 + 22 H+ + H2 + 8 ferredoxin (oxidized) 2[4Fe-4S] (rxn10580)
- ferredoxin (reduced) 2[4Fe-4S] <=> ferredoxin (oxidized) 2[4Fe-4S] (rxn13768)
Consumed in:
- H2O + CO + 2 ferredoxin (oxidized) 2[4Fe-4S] <=> CO2 + 3 H+ + 2 ferredoxin (reduced) 2[4Fe-4S] (rxn10477)
- H2O + Acetyl-CoA + 2 ferredoxin (oxidized) 2[4Fe-4S] + tetrahydrosarcinapterin <=> CoA + CO2 + 2 H+ + 2 ferredoxin (reduced) 2[4Fe-4S] + N5-methyl-tetrahydrosarcinapterin (rxn10478)
- CoA + Indolepyruvate + 2 ferredoxin (oxidized) 2[4Fe-4S] <=> CO2 + H+ + S-2-(Indol-3-yl)acetyl-CoA + 2 ferredoxin (reduced) 2[4Fe-4S] (rxn10561)
- CoA + Phenylpyruvate + 2 ferredoxin (oxidized) 2[4Fe-4S] <=> CO2 + H+ + Phenylacetyl-CoA + 2 ferredoxin (reduced) 2[4Fe-4S] (rxn10562)
- CoA + p-hydroxyphenylpyruvate + 2 ferredoxin (oxidized) 2[4Fe-4S] <=> CO2 + H+ + 4-Hydroxyphenylacetyl-CoA + 2 ferredoxin (reduced) 2[4Fe-4S] (rxn10563)
- CoA + 2-Oxoglutarate + 2 ferredoxin (oxidized) 2[4Fe-4S] <=> CO2 + H+ + Succinyl-CoA + 2 ferredoxin (reduced) 2[4Fe-4S] (rxn10585)
- CoA + Pyruvate + 2 ferredoxin (oxidized) 2[4Fe-4S] <=> CO2 + Acetyl-CoA + H+ + 2 ferredoxin (reduced) 2[4Fe-4S] (rxn10588)
- CoA + 2-Oxobutyrate + 2 ferredoxin (oxidized) 2[4Fe-4S] <=> CO2 + H+ + Propionyl-CoA + 2 ferredoxin (reduced) 2[4Fe-4S] (rxn10589)
- CoA + 3-Methyl-2-oxobutanoate + 2 ferredoxin (oxidized) 2[4Fe-4S] <=> CO2 + H+ + Isobutyryl-CoA + 2 ferredoxin (reduced) 2[4Fe-4S] (rxn10618)
- H2 + 2 ferredoxin (oxidized) 2[4Fe-4S] <=> 2 H+ + 2 ferredoxin (reduced) 2[4Fe-4S] (rxn10767)